Organism: Homo sapiens

Complexes listed under this subunit:
- [this subunit] x6 [PDB; PDB:5jmo, PDB:4omc, PDB:4omd, PDB:4ryd]

Subunit: FURIN